Hydroperoxy eicosatetraenoic acid biosynthesis in Pongo abelii (Sumatran orangutan) (Pongo pygmaeus abelii)

Class: Lipid metabolism

Member: Polyunsaturated fatty acid lipoxygenase ALOX15, gene ALOX15, UniProt Q5RBE8, EC 1.13.11.31, 1.13.11.33, 1.13.11.-, 1.13.11.12
  (5Z,8Z,11Z,14Z)-eicosatetraenoate + O2 => (12S)-hydroperoxy-(5Z,8Z,10E,14Z)-eicosatetraenoate [RHEA:10428]
  (9Z,12Z)-octadecadienoate + O2 => (13S)-hydroperoxy-(9Z,11E)-octadecadienoate [RHEA:22780]
  (5Z,8Z,11Z,14Z)-eicosatetraenoate + O2 => (15S)-hydroperoxy-(5Z,8Z,11Z,13E)-eicosatetraenoate [RHEA:16869]
  (5Z,8Z,11Z,14Z)-eicosatetraenoate + 2 O2 => (14R,15S)-dihydroperoxy-(5Z,8Z,10E,12E)-eicosatetraenoate [RHEA:50928]
  (5Z,8Z,11Z,14Z)-eicosatetraenoate + 2 O2 => (8S,15S)-dihydroperoxy-(5Z,9E,11Z,13E)-eicosatetraenoate [RHEA:50924]
  (14S,15R)-epoxy-(5Z,8Z,11Z)-eicosatrienoate + O2 => (8S)-hydroperoxy-(14S,15R)-epoxy-(5Z,9E,11Z)-eicosatrienoate [RHEA:50288]
  (14S,15R)-epoxy-(5Z,8Z,11Z)-eicosatrienoate + O2 => (12S)-hydroperoxy-(14S,15R)-epoxy-(5Z,8Z,10E)-eicosatrienoate [RHEA:50284]
  (14R,15S)-epoxy-(5Z,8Z,11Z)-eicosatrienoate + O2 => (5S)-hydroperoxy-(14R,15S)-epoxy-(6E,8Z,11Z)-eicosatrienoate [RHEA:50280]
  (14R,15S)-epoxy-(5Z,8Z,11Z)-eicosatrienoate + O2 => (12S)-hydroperoxy-(14R,15S)-epoxy-(5Z,8Z,10E)-eicosatrienoate [RHEA:50276]
  (15R)-hydroperoxy-(5Z,8Z,11Z,13E)-eicosatetraenoate => 15-oxo-(5Z,8Z,11Z,13E)-eicosatetraenoate + H2O [RHEA:50152]
  (15S)-hydroperoxy-(5Z,8Z,11Z,13E)-eicosatetraenoate => (14S,15S)-epoxy-(5Z,8Z,10E,12E)-eicosatetraenoate + H2O [RHEA:50140]
  (12S)-hydroperoxy-(5Z,8Z,10E,14Z)-eicosatetraenoate => (8S)-hydroxy-(11S,12S)-epoxy-(5Z,9E,14Z)-eicosatrienoate [RHEA:50216]
  (4Z,7Z,10Z,13Z,16Z)-docosapentaenoate + O2 => 14-hydroperoxy-(4Z,7Z,10Z,12E,16Z)-docosapentaenoate [RHEA:50824]
  (7Z,10Z,13Z,16Z,19Z)-docosapentaenoate + O2 => 14-hydroperoxy-(7Z,10Z,12E,16Z,19Z)-docosapentaenoate [RHEA:50836]
  (4Z,7Z,10Z,13Z,16Z,19Z)-docosahexaenoate + O2 => (14S)-hydroperoxy-(4Z,7Z,10Z,12E,16Z,19Z)-docosahexaenoate [RHEA:41332]
  (4Z,7Z,10Z,13Z,16Z,19Z)-docosahexaenoate + O2 => (17S)-hydroperoxy-(4Z,7Z,10Z,13Z,15E,19Z)-docosahexaenoate [RHEA:50840]
  (7S)-hydroperoxy-(4Z,8E,10Z,13Z,16Z,19Z)-docosahexaenoate + O2 => (7S,14S)-dihydroperoxy-(4Z,8E,10Z,12E,16Z,19Z)-docosahexaenoate [RHEA:64724]
  (7S)-hydroperoxy-(4Z,8E,10Z,13Z,16Z,19Z)-docosahexaenoate + O2 => (7S,17S)-dihydroperoxy-(4Z,8E,10Z,13Z,15E,19Z)-docosahexaenoate [RHEA:64728]
  (4Z,7Z,10Z,13Z,16Z,19Z)-docosahexaenoate + O2 => (11S)-hydroperoxy-(4Z,7Z,9E,13Z,16Z,19Z)-docosahexaenoate [RHEA:64732]
  N-(5Z,8Z,11Z,14Z)-eicosatetraenoyl-taurine + O2 => N-(12S)-hydroperoxy-(5Z,8Z,10E,14Z)-eicosatetraenoyl-taurine [RHEA:50160]
  N-(5Z,8Z,11Z,14Z)-eicosatetraenoyl-gamma-aminobutanoate + O2 => N-(12S)-hydroperoxy-(5Z,8Z,10E,14Z)-eicosatetraenoyl-gamma-aminobutanoate [RHEA:50176]
  N-(5Z,8Z,11Z,14Z)-eicosatetraenoyl-glycine + O2 => N-(12S)-hydroperoxy-(5Z,8Z,10E,14Z)-eicosatetraenoyl-glycine [RHEA:50168]
  N-(5Z,8Z,11Z,14Z)-eicosatetraenoyl-L-alanine + O2 => N-(12S)-hydroperoxy-(5Z,8Z,10E,14Z)-eicosatetraenoyl-alanine [RHEA:50172]
  N-(5Z,8Z,11Z,14Z)-eicosatetraenoyl-taurine + O2 => N-(15S)-hydroperoxy-(5Z,8Z,11Z,13E)-eicosatetraenoyl-taurine [RHEA:50156]
  N-(5Z,8Z,11Z,14Z)-eicosatetraenoyl-gamma-aminobutanoate + O2 => N-(15S)-hydroperoxy-(5Z,8Z,11Z,13E)-eicosatetraenoyl-gamma-aminobutanoate [RHEA:50180]
  N-(5Z,8Z,11Z,14Z)-eicosatetraenoyl-glycine + O2 => N-(15S)-hydroperoxy-(5Z,8Z,11Z,13E)-eicosatetraenoyl-glycine [RHEA:50188]
  N-(5Z,8Z,11Z,14Z)-eicosatetraenoyl-L-alanine + O2 => N-(15S)-hydroperoxy-(5Z,8Z,11Z,13E)-eicosatetraenoyl-alanine [RHEA:50184]
  Cofactors: Fe cation
  Location: Cytoplasm, cytosol. Cell membrane; Peripheral membrane protein. Lipid droplet
  Evidence for the pathway: by similarity
